Pathway figure: Schematic illustrating some of the critical pathways and processes involving differentially expressed neutrophil proteins (green) targeted by FDA-approved therapeutics
Paper: Prioritizing FDA approved therapeutics for treating sepsis phenotypes: A network modeling approach based on neutrophil proteomics. Jordan C. Langston, et al. Front Immunol. 2025;16(NA). PMC12391923, F5
Text mining of the figure suggests these Homo sapiens genes: CDC42, TAOK1, VTN, PPP2CA, CACNA1G, TRPV2, ATP2B1, MTOR, H2AC21, GSDMD, CASP1

Caption: A schematic illustrating some of the critical pathways and processes involving differentially expressed neutrophil proteins (green) targeted by FDA-approved therapeutics. The other non-target protein pathways are shown in black, and downstream outcomes are highlighted in red blocks. The schematic is based on NETs formation pathway in KEGG, with additional pathways (green blocks) added to show the diverse roles of each protein across multiple signaling mechanisms leading to an outcome. Solid arrows () indicate direct links between proteins, dashed arrows () represent indirect associations, and “T”-shaped solid arrows () indicate direct inhibition. Phenotypes are listed above each drug target and arrows next to each phenotype represent upregulation or downregulation. ROS refers to reactive oxygen species, -P indicates dephosphorylation and Ca2+ indicates calcium ion. This figure was created in BioRender
